D-nopaline dehydrogenase
Rhea reaction RHEA:19637

Enzyme classification: EC 1.5.1.19, D-nopaline dehydrogenase
Equation: D-nopaline + NADP(+) + H2O = L-arginine + 2-oxoglutarate + NADPH + H(+)
Left side:
- D-nopaline [D-nopalinate(1−)]: CHEBI:58074; formula C11H19N4O6, charge -1; SMILES NC(=[NH2+])NCCC[C@H]([NH2+][C@H](CCC(=O)[O-])C(=O)[O-])C(=O)[O-]
- NADP(+) [NADP(3−)]: CHEBI:58349; formula C21H25N7O17P3, charge -3; SMILES NC(=O)c1ccc[n+]([C@@H]2O[C@H](COP(=O)([O-])OP(=O)([O-])OC[C@H]3O[C@@H](n4cnc5c(N)ncnc54)[C@H](OP(=O)([O-])[O-])[C@@H]3O)[C@@H](O)[C@H]2O)c1
- H2O [water]: CHEBI:15377; formula H2O, charge 0; SMILES O
Right side:
- L-arginine [L-argininium(1+)]: CHEBI:32682; formula C6H15N4O2, charge 1; SMILES NC(=[NH2+])NCCC[C@H]([NH3+])C(=O)[O-]
- 2-oxoglutarate [2-oxoglutarate(2−)]: CHEBI:16810; formula C5H4O5, charge -2; SMILES O=C([O-])CCC(=O)C(=O)[O-]
- NADPH [NADPH(4−)]: CHEBI:57783; formula C21H26N7O17P3, charge -4; SMILES NC(=O)C1=CN([C@@H]2O[C@H](COP(=O)([O-])OP(=O)([O-])OC[C@H]3O[C@@H](n4cnc5c(N)ncnc54)[C@H](OP(=O)([O-])[O-])[C@@H]3O)[C@@H](O)[C@H]2O)C=CC1
- H(+) [hydron]: CHEBI:15378; formula H, charge 1; SMILES [H+]
Reaction SMILES (left to right): NC(=[NH2+])NCCC[C@H]([NH2+][C@H](CCC(=O)[O-])C(=O)[O-])C(=O)[O-].NC(=O)C1=CC=C[N+]([C@@H]2O[C@H](COP(=O)([O-])OP(=O)([O-])OC[C@H]3O[C@@H](N4C=NC5=C4N=CN=C5N)[C@H](OP(=O)([O-])[O-])[C@@H]3O)[C@@H](O)[C@H]2O)=C1.[H]O[H]>>NC(=[NH2+])NCCC[C@H]([NH3+])C(=O)[O-].O=C([O-])CCC(=O)C(=O)[O-].NC(=O)C1=CN([C@@H]2O[C@H](COP(=O)([O-])OP(=O)([O-])OC[C@H]3O[C@@H](N4C=NC5=C4N=CN=C5N)[C@H](OP(=O)([O-])[O-])[C@@H]3O)[C@@H](O)[C@H]2O)C=CC1.[H+]
Status: approved, chemically balanced.
Gene Ontology function: GO:0047829 D-nopaline dehydrogenase activity
Cross-references: MetaCyc 1.5.1.19-RXN; KEGG R00563

Enzymes curated in Swiss-Prot (2 proteins, 2 organisms):
- Agrobacterium tumefaciens (strain T37): nos, D-nopaline dehydrogenase (P00386)
- Gillisella vitis (Agrobacterium vitis): nos, D-nopaline dehydrogenase (Q44524)

Literature: PMID:476084
